Irf8 (MGI:MGI:96395)
Organism: Mus musculus
Type: Gene Ontology causal activity model

Annotated activities:
- Irf8 has DNA binding [direct assay: PMID 18045875]
- Irf8 has DNA-binding transcription factor activity [author statement supported by traceable reference: PMID 12393690]
- Irf8 has RNA polymerase II transcription regulatory region sequence-specific DNA binding [direct assay: PMID 25331958]
- Irf8 acts causally upstream of or within phagocytosis [mutant phenotype: PMID 18045875]
- Irf8 acts causally upstream of or within regulation of DNA-templated transcription [author statement supported by traceable reference: PMID 12393690]
- Irf8 acts causally upstream of or within positive regulation of type II interferon production [mutant phenotype: PMID 9348310]
- Irf8 acts causally upstream of or within defense response to bacterium [mutant phenotype: PMID 18045875]
- Irf8 acts causally upstream of or within immune response [mutant phenotype: PMID 12393690]
- Irf8 acts causally upstream of or within positive regulation of interleukin-12 production [mutant phenotype: PMID 9348310]
- Irf8 acts causally upstream of or within positive regulation of DNA-templated transcription [physical interaction: PMID 18045875]
- Irf8 acts causally upstream of or within cellular response to lipopolysaccharide (occurs in peritoneal macrophage) [mutant phenotype: PMID 9348310]
- Irf8 acts causally upstream of or within defense response to protozoan (input Toxoplasma gondii RH) [mutant phenotype: PMID 9348310]
- Irf8 acts causally upstream of or within negative regulation of transcription by RNA polymerase II [genetic interaction: PMID 25331958]
- Irf8 acts causally upstream of or within myeloid cell differentiation [mutant phenotype: PMID 12393690]
- PR:000035709 acts causally upstream of or within positive regulation of transcription initiation by RNA polymerase II [direct assay: PMID 22942423]
- Irf8 acts causally upstream of or within response to bacterium (input Staphylococcus aureus) [mutant phenotype: PMID 9348310]
- PR:000035707 acts causally upstream of or within not positive regulation of transcription initiation by RNA polymerase II [direct assay: PMID 22942423]
- Irf8 has protein binding; input Sost [physical interaction: PMID 25331958]
- Irf8 has protein binding; input Gfi1b [physical interaction: PMID 25331958]
- Irf8 has protein binding; input Blnk [physical interaction: PMID 25331958]
- Irf8 has protein binding; input Polk [physical interaction: PMID 25331958]
- Irf8 has protein binding; input Thrb [physical interaction: PMID 25331958]
- Irf8 has protein binding; input Taf8 [physical interaction: PMID 25331958]
- Irf8 has protein binding; input Prtn3 [physical interaction: PMID 25331958]
- Irf8 has protein binding; input Mef2d [physical interaction: PMID 25331958]
- Irf8 has protein binding; input Fbxl18 [physical interaction: PMID 25331958]
- Irf8 has protein binding; input Bcor [physical interaction: PMID 25331958]
- Irf8 has protein binding; input Csf1 [physical interaction: PMID 25331958]
- Irf8 has protein binding; input Sh3bgrl2 [physical interaction: PMID 25331958]
- Irf8 has protein binding; input Zbtb17 [physical interaction: PMID 18045875]
- Irf8 has protein binding; input Spi1 [physical interaction: PMID 25331958]
- Irf8 has protein binding; input Bcl6 [physical interaction: PMID 25331958]
- Irf8 has protein binding; input Ccnd1 [physical interaction: PMID 25331958]
- Irf8 has protein binding; input Senp1 [physical interaction: PMID 22942423]
- Irf8 has protein binding; input Nr1d2 [physical interaction: PMID 25331958]
Other statements:
- Irf8 (located in nucleus) [direct assay: PMID 25331958]
- PR:000035707 (located in nucleus) [direct assay: PMID 22942423]
- PR:000035709 (located in nucleus) [direct assay: PMID 22942423]